Ortholog: tRNA (guanosine-2'-O-)-methyltransferase
KEGG ortholog K00556
Symbol: trmH
EC: 2.1.1.34

Functional classification
KEGG Orthology (KO) > Brite Hierarchies > Protein families: genetic information processing > Transfer RNA biogenesis
Enzymes > 2. Transferases > 2.1  Transferring one-carbon groups > 2.1.1  Methyltransferases > 2.1.1.34  tRNA (guanosine18-2'-O)-methyltransferase
Transfer RNA biogenesis > Prokaryotic type > tRNA modification factors > Methyltransferases

Genes in model organisms
Escherichia coli K-12 MG1655: trmH

Cross-references
COG: COG0566
GO: 0009020

References
Ochi A et al. Flexible recognition of the tRNA G18 methylation target site by TrmH methyltransferase through first binding and induced fit processes. J Biol Chem 285:9018-29 (2010) doi:10.1074/jbc.M109.065698
Koonin EV and Rudd KE. SpoU protein of Escherichia coli belongs to a new family of putative rRNA methylases. Nucleic Acids Res 21:5519 (1993) PMID:8265370
